Organism: Homo sapiens

Regulation collected from pathway and interaction resources:
Signalling regulators without a cited paper, each activates [this gene product]: CDC42, RAC1 [KEGG]
AR (Androgen receptor) regulates transcription of [this gene product] [HTRIdb; PMID 20610535]
Binding partners, no direction known: IKZF3 [HuRI, IntAct; PMID 25416956, 31515488]

Intercellular roles and location: intracellular

Target: ABLIM3
Identifier: O94929
Protein name: Actin-binding LIM protein 3